Reaction: (2E,6E)-farnesyl-diphosphate:isopentenyl-diphosphate cistransferase (adding 8 isopentenyl units)
KEGG reaction R06447

Equation:
trans,trans-Farnesyl diphosphate + 8 Isopentenyl diphosphate <=> di-trans,poly-cis-Undecaprenyl diphosphate + 8 Diphosphate

Compounds:
  Diphosphate (C00013, H4P2O7)
  Isopentenyl diphosphate (C00129, C5H12O7P2)
  trans,trans-Farnesyl diphosphate (C00448, C15H28O7P2)
  di-trans,poly-cis-Undecaprenyl diphosphate (C04574, C55H92O7P2)

Pathways:
  Peptidoglycan biosynthesis (map00550)
  Terpenoid backbone biosynthesis (map00900)
  Biosynthesis of secondary metabolites (map01110)

Enzymes:
  ditrans,polycis-undecaprenyl-diphosphate synthase [(2E,6E)-farnesyl-diphosphate specific] (EC 2.5.1.31)

Orthologs:
  undecaprenyl diphosphate synthase (uppS, K00806): E. coli ispU

Comment:
  Reaction class
  RC00279  C00129_C04574
  RC02839  C00448_C04574

Cross-references:
  RHEA: 27554
